Category: growth factor gdnf family
Organism: Homo sapiens
Source: ICELLNET, functional category of intercellular communication
Parent category: receptor

Members (5):
1. GFRA1, GFRA2, GFRA3, GFRA4, RET